Butanoate metabolism in Burkholderia mallei (strain NCTC 10229)

Class: Lipid metabolism

Member: D-(-)-3-hydroxybutyrate oligomer hydrolase, gene BMA10229_A2720, UniProt A2S9Q3, EC 3.1.1.22
  (3R)-hydroxybutanoate dimer + H2O = 2 (R)-3-hydroxybutanoate + H(+) [RHEA:10172]
  Location: Secreted
  Evidence for the pathway: by sequence model
